Organism: Bacillus pumilus (strain SAFR-032)

Sub-pathway: 7,8-dihydroneopterin triphosphate from GTP
Step 1 of 1: GTP cyclohydrolase 1, gene folE (BPUM_2009), UniProt A8FEL2, EC 3.5.4.16
  GTP + H2O = 7,8-dihydroneopterin 3'-triphosphate + formate + H(+) [RHEA:17473]
  Evidence for the pathway: by sequence model

Pathway: 7,8-dihydroneopterin triphosphate biosynthesis (cofactor biosynthesis) in Bacillus pumilus (strain SAFR-032).
